An enzyme

## Reaction
- ATP + agmatine = ADP + N4-phosphoagmatine

## Reactions in KEGG
- ATP + Agmatine <=> ADP + Phosphoagmatine (R01417)

## Substrates
- ATP; agmatine

## Products
- ADP; N4-phosphoagmatine

This enzyme is agmatine kinase.
EC 2.7.3.10
Class: Transferases > Transferring phosphorus-containing groups > Phosphotransferases with a nitrogenous group as acceptor
Systematic name: ATP:agmatine N4-phosphotransferase
Also called: phosphagen phosphokinase; ATP:agmatine 4-N-phosphotransferase

## Comment
- L-Arginine can act as acceptor, but more slowly.

## History
- EC 2.7.3.10 created 1984

## References
- Piccinni E and Coppellotti O. Phosphagens in protozoa. II. Presence of phosphagen kinase in Ochramonas danica. Comp Biochem Physiol 62B:287-289 (1979)
